Pathway figure: Simplified schematic of the L-arginine/nitric oxide pathway in the attention deficit hyperactivity disorder, its interaction with methylphenidate, and possible effects on memory and attention
Paper: Enhanced Nitric Oxide (NO) and Decreased ADMA Synthesis in Pediatric ADHD and Selective Potentiation of NO Synthesis by Methylphenidate. Kathrin Jansen, et al. J Clin Med. 2020 Jan;9(1):175. PMC7019361, F1

Caption: Simplified schematic of the L-arginine/nitric oxide pathway in the attention deficit hyperactivity disorder, its interaction with methylphenidate, and possible effects on memory and attention. The symbol − means inhibition, reduction, or attenuation. The symbol + means activation or enhancement. For more details see the text. ADMA, Asymmetric dimethylarginine; Arg, Arginine; DDAH, Dimethylarginine dimethylaminohydrolase; DMA, Dimethylamine; L-Cit, L-Citrulline; NO, Nitric Oxide; nNOS, Neuronal nitric oxide synthase; PRMT, Protein arginine methyltransferase; SDMA, Symmetric dimethylarginine
